iMM1415: Cholesterol Metabolism
Organism: Mus musculus
43 reactions and 27 genes.

1. Acetyl-CoA C-acetyltransferase (ACACT1r_copy1), EC 2.3.1.9
   2 Acetyl-CoA => Acetoacetyl-CoA + CoA  (cytosol)
   Genes: Acat3

2. Hydroxymethylglutaryl CoA synthase (HMGCOAS), EC 2.3.3.10
   Acetoacetyl-CoA + Acetyl-CoA + H2O => CoA + H+ + Hydroxymethylglutaryl CoA C27H39N7O20P3S  (cytosol)
   Genes: Hmgcs1 or Hmgcs1

3. Dimethylallyltranstransferase (DMATT), EC 2.5.1.1
   Dimethylallyl diphosphate + Isopentenyl diphosphate => Geranyl diphosphate + Diphosphate  (cytosol)
   Genes: Ggps1

4. Geranyltranstransferase (GRTT), EC 2.5.1.10
   Geranyl diphosphate + Isopentenyl diphosphate => Farnesyl diphosphate + Diphosphate  (cytosol)
   Genes: Ggps1

5. Farnesyltranstransferase (FRTT), EC 2.5.1.29
   Farnesyl diphosphate + Isopentenyl diphosphate => Geranylgeranyl diphosphate C20H33O7P2 + Diphosphate  (cytosol)
   Genes: Ggps1

6. Hydroxymethylglutaryl CoA reductase (ir) (HMGCOARr), EC 1.1.1.34
   2 H+ + Hydroxymethylglutaryl CoA C27H39N7O20P3S + 2 NADPH => CoA + R Mevalonate C6H11O4 + 2 NADP+  (endoplasmic reticulum)
   Genes: Hmgcr

7. Hydroxymethylglutaryl CoA reductase (ir) (HMGCOARx), EC 1.1.1.34
   2 H+ + Hydroxymethylglutaryl CoA C27H39N7O20P3S + 2 NADPH => CoA + R Mevalonate C6H11O4 + 2 NADP+  (peroxisome/glyoxysome)
   Genes: Hmgcr

8. Mevalonate kinase (atp) (MEVK1x), EC 2.7.1.36
   ATP C10H12N5O13P3 + R Mevalonate C6H11O4 => R 5 Phosphomevalonate C6H10O7P + ADP C10H12N5O10P2 + H+  (peroxisome/glyoxysome)
   Genes: Mvk

9. Phosphomevalonate kinase (PMEVKx), EC 2.7.4.2
   R 5 Phosphomevalonate C6H10O7P + ATP C10H12N5O13P3 => R 5 Diphosphomevalonate C6H10O10P2 + ADP C10H12N5O10P2  (peroxisome/glyoxysome)
   Genes: Pmvk

10. Diphosphomevalonate decarboxylase (DPMVDx), EC 4.1.1.33
   R 5 Diphosphomevalonate C6H10O10P2 + ATP C10H12N5O13P3 => ADP C10H12N5O10P2 + CO2 + Isopentenyl diphosphate + Phosphate  (peroxisome/glyoxysome)
   Genes: Mvd

11. Dimethylallyltranstransferase (DMATTx), EC 2.5.1.1
   Dimethylallyl diphosphate + Isopentenyl diphosphate => Geranyl diphosphate + Diphosphate  (peroxisome/glyoxysome)
   Genes: Fdps

12. Geranyltranstransferase (GRTTx), EC 2.5.1.10
   Geranyl diphosphate + Isopentenyl diphosphate => Farnesyl diphosphate + Diphosphate  (peroxisome/glyoxysome)
   Genes: Fdps

13. Isopentenyl-diphosphate D-isomerase (IPDDIx), EC 5.3.3.2
   Isopentenyl diphosphate <=> Dimethylallyl diphosphate  (peroxisome/glyoxysome)
   Genes: Idi1 or 91734

14. Hydroxymethylglutaryl-CoA lyase (HMGLx), EC 4.1.3.4
   Hydroxymethylglutaryl CoA C27H39N7O20P3S => Acetoacetate + Acetyl-CoA  (peroxisome/glyoxysome)
   Genes: Hmgcl

15. Acetyl-CoA:acetyl-CoA C-acetyltransferase (ACACT1x), EC 2.3.1.9
   2 Acetyl-CoA => Acetoacetyl-CoA + CoA  (peroxisome/glyoxysome)
   Genes: Acat3

16. Cytochrome P450 lanosterol 14 alpha demethylase  NADP (LNS14DM)
   2 H+ + Lanosterol C30H50O + 3 NADPH + 3 O2 => 4 4 dimethylcholesta 8 14 24 trienol C29H46O + Formate + 4 H2O + 3 NADP+  (cytosol)
   Genes: Cyp4f17

17. Cholesterol monooxygenase (P450SCC1m), EC 1.14.15.6
   Chsterol c + H+ + NADPH + O2 <=> 20alpha-hydroxy cholesterol + H2O + NADP+  (mitochondria)

18. Sterol O-acyltransferase (acyl-Coenzyme A: cholesterol acyltransferase) 1 (SOAT11)
   R group 1 Coenzyme A homo sapiens + Chsterol c => CoA + Cholesterol ester  (cytosol)
   Genes: Soat1

19. Sterol O-acyltransferase (acyl-Coenzyme A: cholesterol acyltransferase) 1 (SOAT12)
   R group 2 Coenzyme A homo sapiens + Chsterol c => CoA + Cholesterol ester  (cytosol)
   Genes: Soat1

20. Squalene synthase (SQLSr), EC 2.5.1.21
   2 Farnesyl diphosphate + H+ + NADPH => NADP+ + 2 Diphosphate + Squalene C30H50  (endoplasmic reticulum)
   Genes: Fdft1

21. Squalene epoxidase  endoplasmic reticular  NADP (SQLEr), EC 1.14.13.132, 1.14.99.7, 1.14.14.17
   H+ + NADPH + O2 + Squalene C30H50 => S Squalene 2 3 epoxide C30H50O + H2O + NADP+  (endoplasmic reticulum)
   Genes: Sqle

22. Lanosterol synthase (LNSTLSr), EC 5.4.99.7
   S Squalene 2 3 epoxide C30H50O => Lanosterol C30H50O  (endoplasmic reticulum)
   Genes: Lss

23. Cytochrome P450 lanosterol 14-alpha-demethylase (LNS14DMr)
   2 H+ + Lanosterol C30H50O + 3 NADPH + 3 O2 => 4 4 dimethylcholesta 8 14 24 trienol C29H46O + Formate + 4 H2O + 3 NADP+  (endoplasmic reticulum)
   Genes: Cyp51

24. C-14 sterol reductase (C14STRr)
   4 4 dimethylcholesta 8 14 24 trienol C29H46O + H+ + NADPH => 4 4 dimethylzymosterol C29H48O + NADP+  (endoplasmic reticulum)
   Genes: Tm7sf2

25. C-4 sterol methyl oxidase (4,4-dimethylzymosterol) (C4STMO1r)
   4 4 dimethylzymosterol C29H48O + 3 H+ + 3 NADPH + 3 O2 => 4 Methylzymosterol intermediate 1 C29H46O3 + 4 H2O + 3 NADP+  (endoplasmic reticulum)
   Genes: Msmo1

26. C-3 sterol dehydrogenase (4-methylzymosterol) (C3STDH1Pr)
   4 Methylzymosterol intermediate 1 C29H46O3 + NADP+ => 4 Methylzymosterol intermediate 2 C28H44O + CO2 + H+ + NADPH  (endoplasmic reticulum)
   Genes: Nsdhl

27. C-4 methyl sterol oxidase (C4STMO2Pr)
   4 Methylzymosterol intermediate 2 C28H44O + NADP+ + O2 => CO2 + H+ + NADPH + Zymosterol intermediate 2 C27H42O  (endoplasmic reticulum)
   Genes: Nsdhl

28. C-3 sterol keto reductase (zymosterol) (C3STKR2r)
   H+ + NADPH + Zymosterol intermediate 2 C27H42O => NADP+ + Zymosterol C27H44O  (endoplasmic reticulum)
   Genes: Hsd17b4

29. 3-beta-hydroxysteroid-delta(8),delta(7)-isomerase (EBP1r), EC 5.3.3.5
   Zymosterol C27H44O => 5alpha-Cholesta-7,24-dien-3beta-ol  (endoplasmic reticulum)
   Genes: Ebp

30. 24-dehydrocholesterol reductase [Precursor] (DHCR242r)
   5alpha-Cholesta-7,24-dien-3beta-ol + FADH2 => FAD + 5alpha-Cholest-7-en-3beta-ol  (endoplasmic reticulum)
   Genes: Dhcr24

31. Lathosterol oxidase (LSTO2r), EC 1.14.21.6
   H+ + 5alpha-Cholest-7-en-3beta-ol + NADPH + O2 => Cholesta-5,7-dien-3beta-ol + 2 H2O + NADP+  (endoplasmic reticulum)
   Genes: Sc5d

32. 7-dehydrocholesterol reductase (DHCR72r), EC 1.3.1.21
   Cholesta-5,7-dien-3beta-ol + H+ + NADPH => Chsterol c + NADP+  (endoplasmic reticulum)
   Genes: Dhcr7

33. Sterol O-acyltransferase (acyl-Coenzyme A: cholesterol acyltransferase) 1 (SOAT11r)
   R group 1 Coenzyme A homo sapiens + Chsterol c => CoA + Cholesterol ester  (endoplasmic reticulum)
   Genes: Soat1

34. Sterol O-acyltransferase (acyl-Coenzyme A: cholesterol acyltransferase) 1 (SOAT12r)
   R group 2 Coenzyme A homo sapiens + Chsterol c => CoA + Cholesterol ester  (endoplasmic reticulum)
   Genes: Soat1

35. Lathosterol oxidase (LSTO1r)
   5alpha-Cholesta-7,24-dien-3beta-ol + H+ + NADPH + O2 => 7-Dehydrodesmosterol + 2 H2O + NADP+  (endoplasmic reticulum)
   Genes: Sc5d

36. 7-dehydrocholesterol reductase (DHCR71r), EC 1.3.1.21
   7-Dehydrodesmosterol + H+ + NADPH => Desmosterol; 3beta-cholesta-5,24-dien-3-ol + NADP+  (endoplasmic reticulum)
   Genes: Dhcr7

37. 24-dehydrocholesterol reductase [Precursor] (DHCR243r)
   Desmosterol; 3beta-cholesta-5,24-dien-3-ol + FADH2 => Chsterol c + FAD  (endoplasmic reticulum)
   Genes: Dhcr24

38. 24-dehydrocholesterol reductase [Precursor] (DHCR241r)
   FADH2 + Zymosterol C27H44O => FAD + 5alpha-cholest-8-en-3beta-ol  (endoplasmic reticulum)
   Genes: Dhcr24

39. 3-beta-hydroxysteroid-delta(8),delta(7)-isomerase (EBP2r), EC 5.3.3.5
   5alpha-cholest-8-en-3beta-ol => 5alpha-Cholest-7-en-3beta-ol  (endoplasmic reticulum)
   Genes: Ebp

40. C-4 methyl sterol oxidase (C4STMO2r)
   4 Methylzymosterol intermediate 2 C28H44O + NAD+ + O2 => CO2 + H+ + NADH + Zymosterol intermediate 2 C27H42O  (endoplasmic reticulum)
   Genes: Msmo1 or Nsdhl

41. C-3 sterol dehydrogenase (4-methylzymosterol) (C3STDH1r), EC 5.3.3.1
   4 Methylzymosterol intermediate 1 C29H46O3 + NAD+ => 4 Methylzymosterol intermediate 2 C28H44O + CO2 + H+ + NADH  (endoplasmic reticulum)
   Genes: Nsdhl

42. Hydroxymethylglutaryl CoA synthase  mitochondrial (HMGCOASm), EC 2.3.3.10
   Acetoacetyl-CoA + Acetyl-CoA + H2O => CoA + H+ + Hydroxymethylglutaryl CoA C27H39N7O20P3S  (mitochondria)
   Genes: Hmgcs2

43. Hydroxymethylglutaryl-CoA lyase (HMGLm), EC 4.1.3.4
   Hydroxymethylglutaryl CoA C27H39N7O20P3S => Acetoacetate + Acetyl-CoA  (mitochondria)
   Genes: Hmgcl or Hmgcll1

Genes: Acat3, Ggps1, Fdps, Mvd, Ebp, Tm7sf2, Nsdhl, Hsd17b4, Msmo1, Dhcr24, Dhcr7, Hmgcr, Hmgcs1, Hmgcs2, Hmgcl, Hmgcll1, Idi1, 91734, Cyp4f17, Cyp51, Lss, Sc5d, Mvk, Pmvk, Soat1, Sqle, Fdft1